# References for The Dihydrodehydrodiconiferyl alcohol 9'-O-β-D-glucoside (DDDC9G) Family (TC 1.D.26)

Choi, H., J. Cho, Q. Jin, E.R. Woo, and D.G. Lee. (2012). Antifungal property of dihydrodehydrodiconiferyl alcohol 9'-O-β-D-glucoside and its pore-forming action in plasma membrane of Candida albicans. Biochim. Biophys. Acta. 1818: 1648-1655.